Organism: Drosophila melanogaster

Receptors in cell-cell communication lists:
- [this ligand]: listed by FlyPhoneDB2; other; high rank; annotation

Ligand: Cad96Cb